Caption: A Hypothetical Model for the Role of AtCLH1 in Plant Defense.The activation of defense pathways in response to two necrotrophic pathogens, the bacterium E. carotovora and the fungus A. brassicicola, is shown both in AtCLH1 RNAi silenced and wild-type plants. Positive effect is shown with arrow line and suppressing effect with end line. The strength of either positive effect or suppression is presented from low (dotted line) to strong (thick solid line). Pathogen attack results in activation of defense responses and increase in the levels of SA and JA. Pathogens also damage tissues, and this in turn releases chlorophylls from the membranes. In AtCLH1 silenced plants (A), the degradation of free chlorophyll is not initiated rapidly, and this results in enhanced ROS accumulation as a result of the phototoxic nature of chlorophylls. ROS enhances strongly SA-dependent defense that in turn suppresses JA-dependent defense. This builds up the resistance to E. carotovora, but simultaneously the plants become susceptible to A. brassicicola. In wild-type plants (B), AtCLH1 is rapidly induced after pathogen attack and initiates the degradation of free chlorophyll molecules. The emphasis of defense is directed to the JA-dependent pathway that suppresses SA-dependent defense to some extent. This results in susceptibility to E. carotovora but resistance to A. brassicicola.
Paper: Chlorophyllase 1, a Damage Control Enzyme, Affects the Balance between Defense Pathways in Plants. Tarja Kariola, et al. Plant Cell. 2005 Jan;17(1):282-294. PMC544505, F8
Pathway figure: A Hypothetical Model for the Role of AtCLH1 in Plant Defense.The activation of defense pathways in response to two necrotrophic pathogens, the bacterium E
